Candidate Homo sapiens genes, from OCR of the figure and alias matching: KEAP1, TLR4, TFAM, CEBPB, BACE1, NLRP3, CGAS, TLR9, PINK1

Caption: Current model of multi-target protective effects of carnosic acid (CA) at the interface of mitochondrial dysfunction, neuroinflammation, and neurodegeneration. Upon stressful conditions, including oxidative injury, accumulation of altered/misfolded proteins, and inflammatory stimuli, mitochondria are impaired with ensuing release of mitochondrial-derived DAMPs (mtDAMPs) such as ROS, Ca2+, oxidized mtDNA, cardiolipin, ATP, and transcription factor A mitochondria (TFAM). In surrounding neurons and glial cells, mtDAMPs bind to TLR9, purinergic P2X7 receptor, RAGE, and TLR, promoting further mitochondrial damage and triggering pro-inflammatory, pro-apoptotic cascades that contribute to exacerbation of proinflammatory microglial activation, with the consequent degeneration of dopaminergic neurons. CA provides neuroprotective effects, decreasing oxidative stress by upregulating antioxidant defence, reducing the expression of proinflammatory cytokines via inhibiting the NFκB pathway and/or NLRP3 inflammasome activation, and preserving mitochondrial function. Therefore, Keap1 degradation and Nrf2/HO-1/NQO1 signalling pathway activation, upregulation of the PINK1/parkin pathway, and modulation of the PARIS/PGC-1α axis contribute to counteracting oxidative stress and energy imbalance, as well as mitochondrial disruption by promoting mitophagy, mitobiogenesis, mitochondrial fusion, and UPS machinery. Additionally, CA decreases the CEBPβ–NFκB interaction and reduces Aβ aggregation/deposition by inactivating the amyloidogenic proteolytic pathway of amyloid precursor protein (APP).
Paper: Multi-Target Effects of ß-Caryophyllene and Carnosic Acid at the Crossroads of Mitochondrial Dysfunction and Neurodegeneration: From Oxidative Stress to Microglia-Mediated Neuroinflammation. Roberto Iorio, et al. Antioxidants (Basel). 2022 Jun;11(6):1199. PMC9220155, F3
Pathway figure: Multi-Target Effects of ß-Caryophyllene and Carnosic Acid at the Crossroads of Mitochondrial Dysfunction and Neurodegeneration: From Oxidative Stress to Microglia-Mediated Neuroinflammation
